EC 3.5.1.108: UDP-3-O-acyl-N-acetylglucosamine deacetylase (BRENDA) (part 8 of 8)
Reaction: UDP-3-O-[(3R)-3-hydroxymyristoyl]-N-acetyl-alpha-D-glucosamine + H2O = UDP-3-O-[(3R)-3-hydroxymyristoyl]-alpha-D-glucosamine + acetate

Piizzi, G.; Parker, D.T.; Peng, Y.; Dobler, M.; Patnaik, A.; Wattanasin, S.; Liu, E.; Lenoir, F.; Nunez, J.; Kerrigan, J.; McKenney, D.; Osborne, C.; Yu, D.; Lanieri, L.; Bojkovic, J.; Dzink-Fox, J.; Lilly, M.D.; Sprague, E.R.; Lu, Y.; Wang, H.; Ranjitkar, S.; Xie, L.; Wang, B.; Glick, M.; Hamann, L.G. Design, synthesis, and properties of a potent inhibitor of Pseudomonas aeruginosa deacetylase LpxC (2017), J. Med. Chem., 60, 5002-5014 .
Organisms: Pseudomonas aeruginosa
Natural substrates and products: UDP-3-O-[(3R)-3-hydroxymyristoyl]-N-acetyl-alpha-D-glucosamine + H2O -> UDP-3-O-[(3R)-3-hydroxymyristoyl]-alpha-D-glucosamine + acetate (first committed step in the biosynthesis of lipid A)
Substrates and products: UDP-3-O-[(3R)-3-hydroxymyristoyl]-N-acetyl-alpha-D-glucosamine + H2O -> UDP-3-O-[(3R)-3-hydroxymyristoyl]-alpha-D-glucosamine + acetate
Function: metabolism (first committed step in the biosynthesis of lipid A)
Names used: LpxC

Miller, M.; Gao, N.; Ross, P.; Olivier, N. Crystal structure of A. aeolicus LpxC with bound product suggests alternate deacetylation mechanism (2015), Proteins, 83, 1706-1719 .
Organisms: Aquifex aeolicus
Protein: lpxC (O67648)
Natural substrates and products: UDP-3-O-[(3R)-3-hydroxymyristoyl]-N-acetyl-alpha-D-glucosamine + H2O; comment, then products: the enzyme catalyzes the first committed step in the biosynthesis of lipid A, an essential component of the outer membrane of Gram-negative bacteria UDP-3-O-[(3R)-3-hydroxymyristoyl]-alpha-D-glucosamine + acetate
Substrates and products: UDP-3-O-[(3R)-3-hydroxymyristoyl]-N-acetyl-alpha-D-glucosamine + H2O -> UDP-3-O-[(3R)-3-hydroxymyristoyl]-alpha-D-glucosamine + acetate; UDP-3-O-[(3R)-3-hydroxymyristoyl]-N-acetyl-alpha-D-glucosamine + H2O the enzyme catalyzes the first committed step in the biosynthesis of lipid A, an essential component of the outer membrane of Gram-negative bacteria; products: UDP-3-O-[(3R)-3-hydroxymyristoyl]-alpha-D-glucosamine + acetate
Metals and ions: Zn2+ a mechanism is suggested that includes a transition state pentacoordinate system while the zinc is tetracoordinated in the absence of substrate
Crystal structure: sitting drop vapor diffusion method, co-crystal structure of the enzyme is solved to 1.6 A resolution
Cloning: expression in Escherichia coli BL21(DE3)
Application: medicine as it is essential for the survival of many pathogens, the enzyme is an attractive target for antibacterial therapeutics
Names used: LpxC

Emiola, A.; Andrews, S.; Heller, C.; George, J. Crosstalk between the lipopolysaccharide and phospholipid pathways during outer membrane biogenesis in Escherichia coli (2016), Proc. Natl. Acad. Sci. USA, 113, 3108-3113 .
Organisms: Escherichia coli, Escherichia coli K12
Protein: lpxC (P0A725) (W3110) [Escherichia coli, Escherichia coli K12]
Function: metabolism (a model for the biosynthesis of the outer membrane in Escherichia coli is presented. Lipopolysaccharide is an endotoxin that elicits a strong immune response from humans, and its biosynthesis is in part regulated via degradation of LpxC and WaaA enzymes by the protease FtsH. Addition of palmitic acid to the growth medium of wild-type Escherichia coli elevates the levels of LpxC by 1.7fold. Palmitoyl-CoA induces a strong inhibitory effect on FabI. Due to the inhibition of FabI, LpxC would be stabilized. Thus, elevated cellular palmitoyl-CoA concentrations has an opposite effect on LpxC stability than the free-form of palmitic acid) [Escherichia coli]
Stability: palmitoyl-CoA induces a strong inhibitory effect on FabI. Due to the inhibition of FabI, LpxC would be stabilized [Escherichia coli]
Names used: LpxC [Escherichia coli]